Organisms with evidence: Phaffia rhodozyma, Arabidopsis thaliana, Haematococcus lacustris, Pantoea ananatis, Synechocystis sp. PCC 6803
Source: MetaCyc
The source copy stores no step order; order and directions below are inferred from shared metabolites.

Reactions in order:
1. β-carotene + oxygen + 2 reduced ferredoxin [iron-sulfur] cluster + 2 H+ => β-cryptoxanthin + H2O + 2 oxidized ferredoxin [iron-sulfur] cluster (EC 1.14.99.-)
   enzyme: β-carotene 3-hydroxylase [Xanthophyllomyces dendrorhous], encoded by crtS (Q3HR17)
   enzyme: β-carotene hydroxylase [Arabidopsis thaliana], encoded by β-OHase 2 (At5g52570), β-OHase 1 (At4g25700)
   enzyme: /β-carotene 3-hydroxylase, gene not recorded (protein β-carotene hydroxylase)
   enzyme: /β-carotene 3-hydroxylase [Haematococcus pluvialis], encoded by CRTZ (Q9SPK6); inhibited by ellipticine
   enzyme: β-carotene hydroxylase [Pantoea ananatis], encoded by crtZ (P21688)
   enzyme: beta-carotene 3-hydroxylase [Synechocystis sp. PCC 6803], encoded by crtR (A0A068MVC0)
2. β-cryptoxanthin + oxygen + 2 reduced ferredoxin [iron-sulfur] cluster + 2 H+ => zeaxanthin + H2O + 2 oxidized ferredoxin [iron-sulfur] cluster (EC 1.14.99.-)
   enzyme: β-cryptoxanthin hydroxylase [Arabidopsis thaliana], encoded by β-OHase 2 (At5g52570), β-OHase 1 (At4g25700)
   enzyme: β-cryptoxanthin 3'-hydroxylase [Haematococcus pluvialis], encoded by CRTZ (Q9SPK6); inhibited by ellipticine
   enzyme: β-cryptoxanthin 3'-hydroxylase, gene not recorded (protein β-carotene hydroxylase)
   enzyme: β-cryptoxanthin hydroxylase [Pantoea ananatis], encoded by crtZ (P21688)
   enzyme: β-ring carotenoid 3-hydroxylase [Xanthophyllomyces dendrorhous], encoded by crtS (Q3HR17)
   enzyme: beta-ring carotenoid 3-hydroxylase [Synechocystis sp. PCC 6803], encoded by crtR (A0A068MVC0)
3. β-carotene + 2 plastoquinone + H2O => echinenone + 2 plastoquinol (EC 1.5.3.-)
   enzyme: β-carotene 4-monoketolase [Synechocystis sp. PCC 6803], encoded by crtO (Q55808); cofactors: 1,4-benzoquinone; inhibited by diphenylamine
4. echinenone + NADH + H+ + oxygen => 3'-hydroxyechinenone + NAD+ + H2O (EC 1.14.13.-)
   enzyme: echinenone 3'-hydroxylase, gene not recorded (protein β-carotene hydroxylase)
   enzyme: echinenone 3'-hydroxylase [Synechocystis sp. PCC 6803], encoded by crtR (A0A068MVC0)

Genes (7): crtS, β-OHase 2, β-OHase 1, CRTZ, crtZ, crtR, crtO

Pathway name: echinenone and zeaxanthin biosynthesis (Synechocystis)

Identifier: PWY-7638
Pathway class: C40 Carotenoid Biosynthesis
Expected taxonomic range: Bacteria
